Organism: Homo sapiens
Source: DisGeNet, disease

Members (54):
1. ABCA1, ABCG5, ADIPOQ, AGER, AGT, AHR, ALOX15, ALOX5, ALOX5AP, APOA4, APOE, CCL2, CCL3, CCL4, CETP, CNR2, CRP, CYBA, CYP27A1, ESR1, FASLG, GSTM1, HP, HRH1, HSPA1B, ICAM1, IFNG, IGF2, IL6, LDLR, LPA, LTA4H, MMP1, NOS2, NOS3, NPC1, PARP1, PLA2G2A, PLAT, PON1, PPARG, PTGS2, SERPINE1, SIRT1, SOCS3, SOD1, SOD2, STAT3, TLR4, TNF
2. TRPV1, TTPA, VCAM1, VEGFA

Category: Atherogenesis